Dimethyl Sulfoxide & Organosulfide Cycle degradation pathway (EAWAG Biocatalysis/Biodegradation Database)

Organosulfide Cycle Map
Dimethyl sulfoxide (DMSO) is a major waste product from paper mills and is produced in nature in large amounts by biological and chemical oxidation of dimethyl sulfide. These two Hyphomicrobium species can grow aerobically with DMSO as sole source of carbon, energy, and sulfur. The first step in the pathway can also occur in many anaerobic and facultatively anaerobic bacteria, which use DMSO as electron acceptor for anaerobic respiration, releasing dimethyl sulfide. Dimethyl sulfide is the major volatile sulfur compound released from the oceans, where it is derived from dimethylsulfaniopropionate. Dimethyl sulfide can also be produced in terrestrial ecosystems by this pathway. The first two steps in the DMSO biodegradation pathway use NADH for reducing power. Formaldehyde can be oxidized to CO2 to regenerate NADH.
Hydrogen sulfide is a byproduct of anaerobic bacterial respiration with sulfate as electron acceptor. It can be metabolized "back" to dimethyl sulfide by the enzyme thiol S-methyl transferase.
This is the first pathway in the UM-BBD which demonstrates a metabolic cycle (in this case, for organosulfide). For other organosulfide metabolisms, see thiocyanate pathway.
Organisms known to start this pathway: Hyphomicrobium sp. EG; Hyphomicrobium sp. S; Pseudomonas sp.; Rhodobacter sphaeroides.

Reactions in order from the starting compound:
1. Dimethyl Sulfoxide (CS(C)=O) + 2e- + 2H+ => Dimethyl Sulfide (CSC) + H2O; catalysed by dimethyl sulfoxide reductase (EC 1.8.99.-); reference: Schindelin H, Kisker C, Hilton J, Rajagopalan KV, Rees DC. Science (1996) 272(5268): 1615-21.
2. Dimethyl Sulfide (CSC) + NADH + O2 => Methanethiol (CS) + Formaldehyde (C=O) + NAD+ + OH-; catalysed by dimethyl sulfide monooxygenase (EC 1.14.13.-); rule bt0259: disubstituted Sulfide to Aldehyde + Sulfide; reference: De Bont, J. A. M., van Dijken, J. P., & Harder, W. (1981). Journal of General Microbiology, 127, 315-323.
3. Methanethiol (CS) + O2 + H2O => Hydrogen Sulfide (S) + Formaldehyde (C=O) + H2O2; catalysed by methyl mercaptan oxidase (EC 1.8.3.4); rule bt0259: disubstituted Sulfide to Aldehyde + Sulfide; reference: Suylen, G. M. H., Lange, P. J., van Dijken, J. P., & Kuenen, J. G. (1987). Journal of General Microbiology, 133, 2989-2994.
4. Methanethiol (CS) + S-adenosylmethionine => Dimethyl Sulfide (CSC) + S-adenosylhomocysteine; catalysed by thiol S-methyltransferase (EC 2.1.1.9); reference: Drotar A, Fall LR, Mishalanie EA, Tavernier JE, Fall R. Appl Environ Microbiol (1987) 53(9): 2111-8.
5. Hydrogen Sulfide (S) + S-adenosylmethionine => Methanethiol (CS) + S-adenosylhomocysteine; catalysed by thiol S-methyltransferase (EC 2.1.1.9); reference: Drotar A, Burton GA Jr, Tavernier JE, Fall R. Appl Environ Microbiol (1987) 53(7): 1626-31.

Text map:
                     Dimethyl sulfoxide
                    Hyphomicrobium sp. S
                    Hyphomicrobium sp. EG
                   Rhodobacter sphaeroides
                              |
                              | dimethyl sulfoxide
                              | reductase
                              v
                       Dimethyl sulfide
                      ^                \
                     /                  \
                    /                    \
    thiol S-methyl |                      | dimethyl sulfide
       transferase |                      | monooxygenase
                   |                      v
             Methanethiol            Methanethiol    +    Formaldehyde
                   ^                      |
    thiol S-methyl |                      | methyl mercaptan
       transferase |                      | oxidase
                    \                    /
                     \                  /
                      \                v                     to the
                       Hydrogen sulfide + Formaldehyde------>C1 Metabolic Cycle
                 Pseudomonas sp. and others